(2R)-2-pentanol (cpd35850) in ModelSEED biochemistry

formula C5H12O, charge 0, mass 88.149; SMILES CCC[C@@H](C)O; InChIKey JYVLIDXNZAXMDK-RXMQYKEDSA-N

Synonyms: (2R)-pentan-2-ol

MetaCyc CPD-19083

Formed in:
- NADH + O2 + H+ + n-pentane => H2O + NAD + (2R)-2-pentanol (rxn42079, EC 1.14.18.3)
- O2 + n-pentane + ETR-Quinols <=> H2O + ETR-Quinones + (2R)-2-pentanol (rxn60250)